Organism: Homo sapiens

Steps (the source gives no order; links and order are inferred where one step's product is used by another):

1. Complex assembly
Reaction: IL12 [extracellular region] + IL12Rbeta2/JAK2 + IL12Rbeta1/TYK2 -> IL12/IL12R/TYK2/JAK2 {active} [integral to membrane]
Enzyme or catalyst: IL1 beta (IL1B)
Activators (+): the process natural killer cell activation
Inhibitors (-): IL4 [extracellular region]
Where:
  IL12 = complex of IL12A, IL12B
  IL12Rbeta2/JAK2 = complex of IL12Rbeta2 (IL12RB2), Jak2
  IL12Rbeta1/TYK2 = complex of IL12Rbeta1 (IL12RB1), Tyk2
  IL12/IL12R/TYK2/JAK2 {active} = complex of IL12Rbeta1 (IL12RB1), IL12A, IL12B, Tyk2 {O4'-phospho-L-tyrosine at 1054, O4'-phospho-L-tyrosine at 1055}, IL12Rbeta2 (IL12RB2) {O4'-phospho-L-tyrosine at 800}, Jak2 {O4'-phospho-L-tyrosine at 1007, O4'-phospho-L-tyrosine at 1008}
References, PMID: 9454765, 7594594, 8943050, 10198225, 9038232, 7528775
Next: step 29, step 22, step 30, step 11, step 2, step 31, step 32, step 15, step 33, step 4, step 34, step 6, step 24, step 14, step 8, step 35, step 26, step 36, step 21, step 37, step 38, step 39, step 40, step 41, step 42, step 28, step 43

2. Gene expression
Product: NOS2
Activators (+): IL12/IL12R/TYK2/JAK2 {active} [integral to membrane] | IL18/IL18R {active}
Where:
  IL18/IL18R {active} = complex of IL18, IL18Rbeta (IL18RAP), IL18R1
References, PMID: 11207258
Next: step 3

3. Complex assembly
Reaction: IL12 [extracellular region] + IL12Rbeta2/JAK2 + IL12Rbeta1/TYK2 -> IL12/IL12R/TYK2/JAK2 {active} [integral to membrane]
Enzyme or catalyst: NOS2
Activators (+): the process natural killer cell activation
References, PMID: 10320373, 8943050
Next: step 29, step 22, step 30, step 11, step 2, step 31, step 32, step 15, step 33, step 4, step 34, step 6, step 24, step 14, step 8, step 35, step 26, step 36, step 21, step 37, step 38, step 39, step 40, step 41, step 42, step 28, step 43

4. Gene expression
Product: GADD45B {active}
Activators (+): IL18/IL18R {active} | IL12/IL12R/TYK2/JAK2 {active} [integral to membrane]
References, PMID: 11175814
Next: step 5

5.
Reaction: MKK3-MKK6 -> MKK3-MKK6-active (MAP2K3) {active}
Enzyme or catalyst: GADD45B {active}
Where:
  MKK3-MKK6 = any of MKK3 (MAP2K3), MKK6 (MAP2K6)
  MKK3-MKK6-active (MAP2K3) {active} = any of MKK3 (MAP2K3) {O-phospho-L-serine at 218, O-phospho-L-threonine at 222}, MKK6 (MAP2K6) {O-phospho-L-serine at 207, O-phospho-L-threonine at 211}
References, PMID: 11175814, 12213961
Next: step 10

6. Complex assembly
Reaction: SPHK2 + IL12/IL12R/TYK2/JAK2 {active} [integral to membrane] -> IL12/IL12R/TYK2/JAK2/SPHK2 {active} [integral to membrane]
Where:
  IL12/IL12R/TYK2/JAK2/SPHK2 {active} = complex of SPHK2, IL12Rbeta1 (IL12RB1), IL12Rbeta2 (IL12RB2) {O4'-phospho-L-tyrosine at 800}, IL12A, IL12B, Tyk2 {O4'-phospho-L-tyrosine at 1054, O4'-phospho-L-tyrosine at 1055}, Jak2 {O4'-phospho-L-tyrosine at 1007, O4'-phospho-L-tyrosine at 1008}
References, PMID: 12874225
Next: step 7

7. Complex assembly
Reaction: 2 STAT4 [cytoplasm] -> STAT4 (dimer) {active, form 1} [integral to membrane]
Enzyme or catalyst: IL12/IL12R/TYK2/JAK2/SPHK2 {active} [integral to membrane]
Where:
  STAT4 (dimer) {active, form 1} = complex of 2 STAT4 {O4'-phospho-L-tyrosine at 693}
References, PMID: 12874225
Next: step 16, step 21

8. Gene expression
Product: GADD45G {active}
Activators (+): IL18/IL18R {active} | IL12/IL12R/TYK2/JAK2 {active} [integral to membrane]
References, PMID: 11175814
Next: step 9

9.
Reaction: MKK3-MKK6 -> MKK3-MKK6-active (MAP2K3) {active}
Enzyme or catalyst: GADD45G {active}
References, PMID: 11175814, 12213961
Next: step 10

10.
Reaction: p38 alpha (MAPK14) -> p38 alpha (MAPK14) {active, O-phospho-L-threonine at 180, O4'-phospho-L-tyrosine at 182}
Enzyme or catalyst: MKK3-MKK6-active (MAP2K3) {active}
References, PMID: 9582275
Next: step 11, step 13, step 17, step 14, step 12

11. Complex assembly
Reaction: 2 STAT3 -> STAT3 (dimer) {active, form 1}
Enzyme or catalyst: p38 alpha (MAPK14) {active, O-phospho-L-threonine at 180, O4'-phospho-L-tyrosine at 182} | IL12/IL12R/TYK2/JAK2 {active} [integral to membrane] | IL2/IL2R {active} [integral to membrane]
Activators (+): the process CD8-positive alpha-beta T cell lineage commitment
Where:
  STAT3 (dimer) {active, form 1} = complex of 2 STAT3 {O4'-phospho-L-tyrosine at 705, O-phospho-L-serine at 727}
  IL2/IL2R {active} = complex of IL2R gamma (IL2RG), IL2R beta (IL2RB), IL2R alpha (IL2RA), IL2
References, PMID: 10201984
Next: step 25

12. Gene expression
Product: RAB7 (RAB7A)
Activators (+): p38 alpha (MAPK14) {active, O-phospho-L-threonine at 180, O4'-phospho-L-tyrosine at 182}
References, PMID: 16763563
Next: lysosomal transport

13.
Reaction: ATF2 -> ATF2 {active, O-phospho-L-threonine at 69, O-phospho-L-threonine at 71}
Enzyme or catalyst: p38 alpha (MAPK14) {active, O-phospho-L-threonine at 180, O4'-phospho-L-tyrosine at 182}
References, PMID: 10903740

14. Complex assembly
Reaction: 2 STAT1 -> STAT1 (dimer) {active, form 5}
Enzyme or catalyst: IL12/IL12R/TYK2/JAK2 {active} [integral to membrane] | IL2/IL2R {active} [integral to membrane] | p38 alpha (MAPK14) {active, O-phospho-L-threonine at 180, O4'-phospho-L-tyrosine at 182}
Activators (+): the process CD8-positive alpha-beta T cell lineage commitment
Where:
  STAT1 (dimer) {active, form 5} = complex of 2 STAT1 {O4'-phospho-L-tyrosine at 701, O-phospho-L-serine at 727}
References, PMID: 10201984

15. Complex assembly
Reaction: 2 STAT4 [cytoplasm] -> STAT4 (dimer) {active, form 1} [integral to membrane]
Enzyme or catalyst: RIP2 (RIPK2) | IL12/IL12R/TYK2/JAK2 {active} [integral to membrane]
References, PMID: 7638186, 7722452, 9890938, 11894097
Next: step 16, step 21

16. Transport
Reaction: STAT4 (dimer) {active, form 1} [integral to membrane] -> STAT4 (dimer) {active, form 1} [nucleus]
References, PMID: 11207258
Next: step 17, T cell proliferation

17.
Reaction: STAT4 (dimer) {active, form 1} -> STAT4 (dimer) {active, form 2}
Takes place in: nucleus
Enzyme or catalyst: p38 alpha (MAPK14) {active, O-phospho-L-threonine at 180, O4'-phospho-L-tyrosine at 182}
Where:
  STAT4 (dimer) {active, form 2} = complex of 2 STAT4 {O4'-phospho-L-tyrosine at 693, O-phospho-L-serine at 721}
References, PMID: 10903740, 12213961, 10961885
Next: step 20, step 18, natural killer cell mediated cytotoxicity

18. Transport
Reaction: NF kappa B1 p50/RelA {active, form 4} [cytoplasm] -> NF kappa B1 p50/RelA {active, form 4} [nucleus]
Enzyme or catalyst: IL18/IL18R {active} | STAT4 (dimer) {active, form 2} [nucleus]
Where:
  NF kappa B1 p50/RelA {active, form 4} = complex of NF kappa B1 p50 (NFKB1) {O-phospho-L-serine}, RelA
References, PMID: 11120802, 9768751
Next: step 19

19. Complex assembly
Inputs: NF kappa B1 p50/RelA {active, form 4}
Takes place in: nucleus

20. Complex assembly
Inputs: STAT4 (dimer) {active, form 2}
Takes place in: nucleus

21.
Reaction: STAT4 (dimer) {active, form 1} -> STAT4 (dimer) {inactive}
Takes place in: integral to membrane
Enzyme or catalyst: HLX1 | IL18/IL18R {active} | IL12/IL12R/TYK2/JAK2 {active}
Activators (+): the process natural killer cell activation
Where:
  STAT4 (dimer) {inactive} = complex of 2 STAT4
References, PMID: 17110450
Next: proteasomal ubiquitin-dependent protein catabolic process

22. Transport
Reaction: NF kappa B2 p52/RelB {active} [cytoplasm] -> NF kappa B2 p52/RelB {active} [nucleus]
Enzyme or catalyst: IL12/IL12R/TYK2/JAK2 {active} [integral to membrane]
Activators (+): the process regulation of dendritic cell antigen processing and presentation
Where:
  NF kappa B2 p52/RelB {active} = complex of NF kappa B2 p52 (NFKB2), RelB {O-phospho-L-serine at 368}
References, PMID: 9768751
Next: step 23

23. Complex assembly
Inputs: NF kappa B2 p52/RelB {active}
Takes place in: nucleus

24. Complex assembly
Reaction: 2 STAT3 -> STAT3 (dimer) {active, form 1}
Enzyme or catalyst: mTOR | IL12/IL12R/TYK2/JAK2 {active} [integral to membrane]
References, PMID: 15522880
Next: step 25

25. Complex assembly
Inputs: STAT3 (dimer) {active, form 1}

26. Gene expression
Product: T-bet (TBX21)
Activators (+): IL12/IL12R/TYK2/JAK2 {active} [integral to membrane]
References, PMID: 16220539
Next: step 27

27.
Inputs: T-bet (TBX21)

28. Complex assembly
Reaction: IL12/IL12R/TYK2/JAK2 {active} [integral to membrane] + SOCS1 -> IL12/IL12R/TYK2/JAK2/SOCS1 {inactive} [integral to membrane]
Where:
  IL12/IL12R/TYK2/JAK2/SOCS1 {inactive} = complex of IL12Rbeta1 (IL12RB1), IL12Rbeta2 (IL12RB2) {O4'-phospho-L-tyrosine at 800}, SOCS1, IL12A, IL12B, Tyk2 {O4'-phospho-L-tyrosine at 1054, O4'-phospho-L-tyrosine at 1055}, Jak2 {O4'-phospho-L-tyrosine at 1007, O4'-phospho-L-tyrosine at 1008}
References, PMID: 9202126
Next: T cell proliferation, natural killer cell mediated cytotoxicity

29. Gene expression
Product: CCR5
Activators (+): IL18/IL18R {active} | IL12/IL12R/TYK2/JAK2 {active} [integral to membrane]
References, PMID: 15728489

30. Gene expression
Product: Granzyme A (GZMA)
Activators (+): the process natural killer cell activation | IL12/IL12R/TYK2/JAK2 {active} [integral to membrane]
References, PMID: 8103068

31. Complex assembly
Reaction: 2 STAT5A -> STAT5A (dimer) {active, form 1} [cytoplasm]
Enzyme or catalyst: IL12/IL12R/TYK2/JAK2 {active} [integral to membrane] | IFN-gamma (IFNG) {active} [extracellular region]
Activators (+): the process T-helper 1 cell differentiation
Where:
  STAT5A (dimer) {active, form 1} = complex of 2 STAT5A {O4'-phospho-L-tyrosine at 694}
References, PMID: 9454765

32. Gene expression
Product: MIP1B (CCL4)
Activators (+): IL12/IL12R/TYK2/JAK2 {active} [integral to membrane]
References, PMID: 10358173

33. Complex assembly
Reaction: 2 STAT1 -> STAT1 (dimer) {active, form 1}
Enzyme or catalyst: IFN-gamma (IFNG) {active} [extracellular region] | IL12/IL12R/TYK2/JAK2 {active} [integral to membrane]
Activators (+): the process T-helper 1 cell differentiation
Where:
  STAT1 (dimer) {active, form 1} = complex of 2 STAT1 {O4'-phospho-L-tyrosine at 701}
References, PMID: 9454765

34. Gene expression
Product: Granzyme B (GZMB)
Activators (+): the process natural killer cell activation | IL12/IL12R/TYK2/JAK2 {active} [integral to membrane]
References, PMID: 8103068

35. Gene expression
Product: Fos
Takes place in: nucleus
Activators (+): IL12/IL12R/TYK2/JAK2 {active} [integral to membrane] | TCR/CD3/MHC II/CD4 {active} [integral to membrane]
Inhibitors (-): Calcineurin A alpha-beta B1
Where:
  Calcineurin A alpha-beta B1 = any of Calcineurin A alpha B1, Calcineurin A beta B1
  TCR/CD3/MHC II/CD4 {active} = complex of MHC II alpha (HLA-DRA), 2 TCRz (CD247), 2 CD3E, CD4, peptide, TCR-alpha (TRAC), CD3D, CD3G, TCR-beta (TRBC1), MHC II beta
References, PMID: 16641133

36. Complex assembly
Inputs: IL12/IL12R/TYK2/JAK2 {active}
Takes place in: integral to membrane

37.
Reaction: Lck -> Lck {active, O4'-phospho-L-tyrosine at 394}
Enzyme or catalyst: IL12/IL12R/TYK2/JAK2 {active} [integral to membrane]
References, PMID: 7553885

38. Gene expression
Product: MIP1A (CCL3)
Activators (+): IL12/IL12R/TYK2/JAK2 {active} [integral to membrane]
References, PMID: 10358173

39. Gene expression
Product: FASLG
Takes place in: extracellular region
Activators (+): IL12/IL12R/TYK2/JAK2 {active} [integral to membrane]
References, PMID: 16380506

40. Gene expression
Product: EOMES
Activators (+): the process CD8-positive alpha-beta T cell lineage commitment | TCR/CD3/MHC I/CD8 {active} [integral to membrane]
Inhibitors (-): IL12/IL12R/TYK2/JAK2 {active} [integral to membrane]
Where:
  TCR/CD3/MHC I/CD8 {active} = complex of 2 TCRz (CD247), 2 CD3E, peptide, CD8B, TCR-alpha (TRAC), beta-2-microglobulin (B2M), CD3D, CD3G, MHC-1A (HLA-A), TCR-beta (TRBC1), CD8A
References, PMID: 17114419

41. Complex assembly
Reaction: 2 STAT3 -> STAT3 (dimer) {active, form 4}
Enzyme or catalyst: IL12/IL12R/TYK2/JAK2 {active} [integral to membrane]
Where:
  STAT3 (dimer) {active, form 4} = complex of 2 STAT3 {O4'-phospho-L-tyrosine at 705}
References, PMID: 7722452, 9038232

42. Gene expression
Product: IL1RA (IL1R1)
Activators (+): IL12/IL12R/TYK2/JAK2 {active} [integral to membrane]
References, PMID: 10358173

43.
Reaction: STAT6 -> STAT6 {active}
Enzyme or catalyst: IL12/IL12R/TYK2/JAK2 {active} [integral to membrane]
Activators (+): the process T-helper 1 cell lineage commitment
References, PMID: 9531298

Genes (62): ATF2, B2M, CCL3, CCL4, CCR5, CD247, CD3D, CD3E, CD3G, CD4, CD8A, CD8B, EOMES, FASLG, FOS, GADD45B, GADD45G, GZMA, GZMB, HLA-A, HLA-DRA, HLX, IFNG, IL12A, IL12B, IL12RB1, IL12RB2, IL18, IL18R1, IL18RAP, IL1B, IL1R1, IL2, IL2RA, IL2RB, IL2RG, IL4, JAK2, LCK, MAP2K3, MAP2K6, MAPK14, MTOR, NFKB1, NFKB2, NOS2, P04229, RAB7A, RELA, RELB, RIPK2, SOCS1, SPHK2, STAT1, STAT3, STAT4, STAT5A, STAT6, TBX21, TRAC, TRBC1, TYK2

Pathway: IL12-mediated signaling events
NCI-Nature Pathway Interaction Database il12_2pathway

Outcomes:
- natural killer cell mediated cytotoxicity: inhibitors (-): IL12/IL12R/TYK2/JAK2/SOCS1 {inactive}
- proteasomal ubiquitin-dependent protein catabolic process: activators (+): STAT4 (dimer) {inactive}
- lysosomal transport: activators (+): RAB7 (RAB7A)
- T cell proliferation: activators (+): STAT4 (dimer) {active, form 1}
- T cell proliferation: inhibitors (-): IL12/IL12R/TYK2/JAK2/SOCS1 {inactive}